Fatty acid biosynthesis in Bordetella avium (strain 197N)

Class: Lipid metabolism

Member: Acyl carrier protein, gene acpP (BAV1122), UniProt Q2KW22
  Location: Cytoplasm
  Function: Carrier of the growing fatty acid chain in fatty acid biosynthesis.
  Evidence for the pathway: by sequence model
Member: Beta-ketoacyl-[acyl-carrier-protein] synthase III, gene fabH (BAV1119), UniProt Q2KUK5, EC 2.3.1.180
  malonyl-[ACP] + acetyl-CoA + H(+) = 3-oxobutanoyl-[ACP] + CO2 + CoA [RHEA:12080]
  Location: Cytoplasm
  Evidence for the pathway: by sequence model
